Sptlc3 (MGI:MGI:2444678)
GO-CAM causal activity model. Organism: Mus musculus.

Annotated activities:
- Sptlc3 acts causally upstream of or within sphingoid biosynthetic process [GO_REF:0000008]
- Sptlc3 has serine C-palmitoyltransferase activity [GO_REF:0000008]
Other statements:
- Sptlc3 (part of serine palmitoyltransferase complex) [GO_REF:0000008]